Curated chemical-gene interactions, Comparative Toxicogenomics Database (part 3 of 8)
Organism: Homo sapiens

- [the compound co-treated with Furaldehyde] results in increased expression of and affects the localization of EMD protein (PMID 38598786)
- [Sodium Chloride co-treated with the compound] results in increased expression of and affects the localization of EMD protein (PMID 38598786)
- [Sodium Chloride co-treated with the compound] results in decreased expression of and affects the localization of EML2 protein (PMID 38598786)
- [the compound co-treated with Furaldehyde] results in increased expression of and affects the localization of ENO1 protein (PMID 38598786)
- [Sodium Chloride co-treated with the compound] results in decreased expression of and affects the localization of ENO1 protein (PMID 38598786)
- [Sodium Chloride co-treated with the compound] results in increased expression of and affects the localization of EPHA2 protein (PMID 38598786)
- [the compound co-treated with Furaldehyde] results in decreased expression of and affects the localization of EPPK1 protein (PMID 38598786)
- [Sodium Chloride co-treated with the compound] results in decreased expression of and affects the localization of EPPK1 protein (PMID 38598786)
- [Sodium Chloride co-treated with the compound] results in increased expression of EPPK1 protein (PMID 38598786)
- [Furaldehyde co-treated with the compound] results in decreased expression of EPRS1 protein (PMID 38598786)
- [the compound co-treated with Furaldehyde] results in increased expression of and affects the localization of EPRS1 protein (PMID 38598786)
- [Sodium Chloride co-treated with the compound] results in decreased expression of and affects the localization of EPRS1 protein (PMID 38598786)
- [Sodium Chloride co-treated with the compound] results in increased expression of EPRS1 protein (PMID 38598786)
- [the compound co-treated with Furaldehyde] results in decreased expression of and affects the localization of ERC2 protein (PMID 38598786)
- [Sodium Chloride co-treated with the compound] results in increased expression of and affects the localization of ERC2 protein (PMID 38598786)
- [Sodium Chloride co-treated with the compound] results in increased expression of and affects the localization of ERH protein (PMID 38598786)
- [Furaldehyde co-treated with the compound] results in increased expression of ERP29 protein (PMID 38598786)
- [Sodium Chloride co-treated with the compound] results in decreased expression of ERP29 protein (PMID 38598786)
- [Sodium Chloride co-treated with the compound] results in decreased expression of ERP44 protein (PMID 38598786)
- [Sodium Chloride co-treated with the compound] results in increased expression of and affects the localization of ERP44 protein (PMID 38598786)
- [the compound co-treated with Furaldehyde] results in decreased expression of and affects the localization of ESYT1 protein (PMID 38598786)
- [Sodium Chloride co-treated with the compound] results in increased expression of and affects the localization of ESYT1 protein (PMID 38598786)
- [the compound co-treated with Furaldehyde] results in decreased expression of and affects the localization of ESYT2 protein (PMID 38598786)
- [Sodium Chloride co-treated with the compound] results in increased expression of and affects the localization of ESYT2 protein (PMID 38598786)
- [the compound co-treated with Furaldehyde] results in increased expression of and affects the localization of ETF1 protein (PMID 38598786)
- [Sodium Chloride co-treated with the compound] results in decreased expression of and affects the localization of ETF1 protein (PMID 38598786)
- [Sodium Chloride co-treated with the compound] results in decreased expression of and affects the localization of ETFA protein (PMID 38598786)
- [Sodium Chloride co-treated with the compound] results in decreased expression of and affects the localization of ETFB protein (PMID 38598786)
- [Sodium Chloride co-treated with the compound] results in increased expression of ETFB protein (PMID 38598786)
- [the compound co-treated with Furaldehyde] results in decreased expression of and affects the localization of ETHE1 protein (PMID 38598786)
- [Sodium Chloride co-treated with the compound] results in decreased expression of and affects the localization of ETHE1 protein (PMID 38598786)
- [the compound co-treated with Furaldehyde] results in decreased expression of and affects the localization of EVPL protein (PMID 38598786)
- [Sodium Chloride co-treated with the compound] results in decreased expression of and affects the localization of EVPL protein (PMID 38598786)
- [Sodium Chloride co-treated with the compound] results in increased expression of EVPL protein (PMID 38598786)
- [Sodium Chloride co-treated with the compound] results in increased expression of and affects the localization of EWSR1 protein (PMID 38598786)
- [the compound co-treated with Furaldehyde] results in increased expression of and affects the localization of F11R protein (PMID 38598786)
- [Sodium Chloride co-treated with the compound] results in increased expression of and affects the localization of F11R protein (PMID 38598786)
- [Sodium Chloride co-treated with the compound] results in decreased expression of and affects the localization of FABP5 protein (PMID 38598786)
- [Sodium Chloride co-treated with the compound] results in decreased expression of FABP5 protein (PMID 38598786)
- [Sodium Chloride co-treated with the compound] results in increased expression of and affects the localization of FAM120A protein (PMID 38598786)
- [Sodium Chloride co-treated with the compound] results in decreased expression of FAM162A protein (PMID 38598786)
- [Furaldehyde co-treated with the compound] results in increased expression of FAM3C protein (PMID 38598786)
- [Sodium Chloride co-treated with the compound] results in increased expression of FAM3C protein (PMID 38598786)
- [Sodium Chloride co-treated with the compound] results in increased expression of and affects the localization of FAM83A protein (PMID 38598786)
- [Sodium Chloride co-treated with the compound] results in increased expression of FAM83A protein (PMID 38598786)
- [the compound co-treated with Furaldehyde] results in decreased expression of and affects the localization of FAM83H protein (PMID 38598786)
- [Sodium Chloride co-treated with the compound] results in decreased expression of and affects the localization of FAM83H protein (PMID 38598786)
- [Sodium Chloride co-treated with the compound] results in increased expression of FAM83H protein (PMID 38598786)
- [Furaldehyde co-treated with the compound] results in decreased expression of FARSA protein (PMID 38598786)
- [the compound co-treated with Furaldehyde] results in increased expression of and affects the localization of FARSA protein (PMID 38598786)
- [Furaldehyde co-treated with the compound] results in decreased expression of FARSB protein (PMID 38598786)
- [Furaldehyde co-treated with the compound] results in decreased expression of FASN protein (PMID 38598786)
- [Sodium Chloride co-treated with the compound] results in decreased expression of and affects the localization of FASN protein (PMID 38598786)
- [Sodium Chloride co-treated with the compound] results in increased expression of and affects the localization of FBL protein (PMID 38598786)
- [the compound co-treated with Furaldehyde] results in decreased expression of and affects the localization of FBLIM1 protein (PMID 38598786)
- [Sodium Chloride co-treated with the compound] results in increased expression of and affects the localization of FBLIM1 protein (PMID 38598786)
- [Sodium Chloride co-treated with the compound] results in decreased expression of and affects the localization of FDPS protein (PMID 38598786)
- [Sodium Chloride co-treated with the compound] results in decreased expression of FDPS protein (PMID 38598786)
- [Sodium Chloride co-treated with the compound] results in increased expression of FDXR protein (PMID 38598786)
- [Sodium Chloride co-treated with the compound] results in decreased expression of and affects the localization of FERMT1 protein (PMID 38598786)
- [the compound co-treated with Furaldehyde] results in increased expression of and affects the localization of FH protein (PMID 38598786)
- [Sodium Chloride co-treated with the compound] results in decreased expression of FKBP3 protein (PMID 38598786)
- [Sodium Chloride co-treated with the compound] results in increased expression of and affects the localization of FKBP3 protein (PMID 38598786)
- [Furaldehyde co-treated with the compound] results in decreased expression of FKBP4 protein (PMID 38598786)
- [Sodium Chloride co-treated with the compound] results in decreased expression of and affects the localization of FKBP4 protein (PMID 38598786)
- [Sodium Chloride co-treated with the compound] results in decreased expression of FKBP4 protein (PMID 38598786)
- [Sodium Chloride co-treated with the compound] results in decreased expression of and affects the localization of FKBP5 protein (PMID 38598786)
- [Sodium Chloride co-treated with the compound] results in increased expression of FKBP5 protein (PMID 38598786)
- [the compound co-treated with Furaldehyde] results in decreased expression of and affects the localization of FLG protein (PMID 38598786)
- [Sodium Chloride co-treated with the compound] results in decreased expression of and affects the localization of FLG protein (PMID 38598786)
- [Sodium Chloride co-treated with the compound] results in decreased expression of FLG protein (PMID 38598786)
- [the compound co-treated with Furaldehyde] results in decreased expression of and affects the localization of FLG2 protein (PMID 38598786)
- [Sodium Chloride co-treated with the compound] results in decreased expression of and affects the localization of FLG2 protein (PMID 38598786)
- [Sodium Chloride co-treated with the compound] results in decreased expression of and affects the localization of FLII protein (PMID 38598786)
- [the compound co-treated with Furaldehyde] results in decreased expression of and affects the localization of FLNA protein (PMID 38598786)
- [Sodium Chloride co-treated with the compound] results in decreased expression of and affects the localization of FLNA protein (PMID 38598786)
- [Sodium Chloride co-treated with the compound] results in increased expression of FLNA protein (PMID 38598786)
- [the compound co-treated with Furaldehyde] results in decreased expression of and affects the localization of FLNB protein (PMID 38598786)
- [Sodium Chloride co-treated with the compound] results in decreased expression of and affects the localization of FLNB protein (PMID 38598786)
- [Sodium Chloride co-treated with the compound] results in increased expression of FLNB protein (PMID 38598786)
- [Sodium Chloride co-treated with the compound] results in decreased expression of and affects the localization of FLNC protein (PMID 38598786)
- [Sodium Chloride co-treated with the compound] results in decreased expression of and affects the localization of FSCN1 protein (PMID 38598786)
- [Sodium Chloride co-treated with the compound] results in increased expression of FSCN1 protein (PMID 38598786)
- [Sodium Chloride co-treated with the compound] results in decreased expression of FUBP1 protein (PMID 38598786)
- [Sodium Chloride co-treated with the compound] results in increased expression of and affects the localization of FUBP1 protein (PMID 38598786)
- [Sodium Chloride co-treated with the compound] results in decreased expression of FUS protein (PMID 38598786)
- [Sodium Chloride co-treated with the compound] results in increased expression of and affects the localization of FUS protein (PMID 38598786)
- [Sodium Chloride co-treated with the compound] results in decreased expression of G3BP1 protein (PMID 38598786)
- [Sodium Chloride co-treated with the compound] results in increased expression of and affects the localization of G3BP1 protein (PMID 38598786)
- [Furaldehyde co-treated with the compound] results in decreased expression of G6PD protein (PMID 38598786)
- [Sodium Chloride co-treated with the compound] results in increased expression of and affects the localization of G6PD protein (PMID 38598786)
- [the compound co-treated with Furaldehyde] results in decreased expression of and affects the localization of GALK1 protein (PMID 38598786)
- [Sodium Chloride co-treated with the compound] results in decreased expression of and affects the localization of GALK1 protein (PMID 38598786)
- [the compound co-treated with Furaldehyde] results in decreased expression of and affects the localization of GANAB protein (PMID 38598786)
- [the compound co-treated with Furaldehyde] results in decreased expression of and affects the localization of GAPDH protein (PMID 38598786)
- [Sodium Chloride co-treated with the compound] results in decreased expression of and affects the localization of GAPDH protein (PMID 38598786)
- [the compound co-treated with Furaldehyde] results in decreased expression of and affects the localization of GARS1 protein (PMID 38598786)
- [Sodium Chloride co-treated with the compound] results in decreased expression of and affects the localization of GARS1 protein (PMID 38598786)
- [Sodium Chloride co-treated with the compound] results in decreased expression of and affects the localization of GART protein (PMID 38598786)
- [Sodium Chloride co-treated with the compound] results in increased expression of GART protein (PMID 38598786)
- [Sodium Chloride co-treated with the compound] results in decreased expression of and affects the localization of GBE1 protein (PMID 38598786)
- [Sodium Chloride co-treated with the compound] results in increased expression of GBE1 protein (PMID 38598786)
- [Furaldehyde co-treated with the compound] results in increased expression of GCN1 protein (PMID 38598786)
- [Sodium Chloride co-treated with the compound] results in increased expression of GCN1 protein (PMID 38598786)
- [the compound co-treated with Furaldehyde] results in increased expression of and affects the localization of GDI2 protein (PMID 38598786)
- [Sodium Chloride co-treated with the compound] results in decreased expression of GDI2 protein (PMID 38598786)
- [Sodium Chloride co-treated with the compound] results in decreased expression of and affects the localization of GFPT1 protein (PMID 38598786)
- [Furaldehyde co-treated with the compound] results in increased expression of GLG1 protein (PMID 38598786)
- [Sodium Chloride co-treated with the compound] results in decreased expression of and affects the localization of GLRX3 protein (PMID 38598786)
- [Sodium Chloride co-treated with the compound] results in decreased expression of GLRX3 protein (PMID 38598786)
- [Furaldehyde co-treated with the compound] results in decreased expression of GM2A protein (PMID 38598786)
- [Sodium Chloride co-treated with the compound] results in increased expression of GM2A protein (PMID 38598786)
- [Sodium Chloride co-treated with the compound] results in increased expression of and affects the localization of GNA11 protein (PMID 38598786)
- [Sodium Chloride co-treated with the compound] results in increased expression of and affects the localization of GNA15 protein (PMID 38598786)
- [Sodium Chloride co-treated with the compound] results in increased expression of and affects the localization of GNAQ protein (PMID 38598786)
- [the compound co-treated with Furaldehyde] results in decreased expression of and affects the localization of GNAS protein (PMID 38598786)
- [Sodium Chloride co-treated with the compound] results in increased expression of and affects the localization of GNAS protein (PMID 38598786)
- [Sodium Chloride co-treated with the compound] results in increased expression of and affects the localization of GNB2 protein (PMID 38598786)
- [the compound co-treated with Furaldehyde] results in decreased expression of and affects the localization of GNG12 protein (PMID 38598786)
- [Sodium Chloride co-treated with the compound] results in increased expression of and affects the localization of GNG12 protein (PMID 38598786)
- [the compound co-treated with Furaldehyde] results in decreased expression of and affects the localization of GOLGA2 protein (PMID 38598786)
- [Sodium Chloride co-treated with the compound] results in decreased expression of and affects the localization of GOLGA2 protein (PMID 38598786)
- [Sodium Chloride co-treated with the compound] results in increased expression of GOLGA2 protein (PMID 38598786)
- [Sodium Chloride co-treated with the compound] results in decreased expression of GOT1 protein (PMID 38598786)
- [Furaldehyde co-treated with the compound] results in increased expression of GPD2 protein (PMID 38598786)
- [Sodium Chloride co-treated with the compound] results in increased expression of GPD2 protein (PMID 38598786)
- [the compound co-treated with Furaldehyde] results in increased expression of and affects the localization of GPI protein (PMID 38598786)
- [Sodium Chloride co-treated with the compound] results in decreased expression of and affects the localization of GPI protein (PMID 38598786)
- [Sodium Chloride co-treated with the compound] results in decreased expression of GPI protein (PMID 38598786)
- [Sodium Chloride co-treated with the compound] results in decreased expression of GRB2 protein (PMID 38598786)
- [Sodium Chloride co-treated with the compound] results in increased expression of and affects the localization of GRB2 protein (PMID 38598786)
- [Sodium Chloride co-treated with the compound] results in increased expression of and affects the localization of GSDME protein (PMID 38598786)
- [Sodium Chloride co-treated with the compound] results in decreased expression of and affects the localization of GSN protein (PMID 38598786)
- [Sodium Chloride co-treated with the compound] results in increased expression of and affects the localization of GSR protein (PMID 38598786)
- [Sodium Chloride co-treated with the compound] results in decreased expression of and affects the localization of GSTO1 protein (PMID 38598786)
- [Sodium Chloride co-treated with the compound] results in decreased expression of and affects the localization of GSTP1 protein (PMID 38598786)
- [the compound co-treated with Furaldehyde] results in increased expression of and affects the localization of H1-0 protein (PMID 38598786)
- [Sodium Chloride co-treated with the compound] results in decreased expression of H1-0 protein (PMID 38598786)
- [Sodium Chloride co-treated with the compound] results in increased expression of and affects the localization of H1-0 protein (PMID 38598786)
- [Sodium Chloride co-treated with the compound] results in decreased expression of H1-4 protein (PMID 38598786)
- [Sodium Chloride co-treated with the compound] results in increased expression of and affects the localization of H1-4 protein (PMID 38598786)
- [the compound co-treated with Furaldehyde] results in increased expression of and affects the localization of H1-5 protein (PMID 38598786)
- [Sodium Chloride co-treated with the compound] results in decreased expression of H1-5 protein (PMID 38598786)
- [Sodium Chloride co-treated with the compound] results in increased expression of and affects the localization of H1-5 protein (PMID 38598786)
- [Sodium Chloride co-treated with the compound] results in increased expression of and affects the localization of H2AZ1 protein (PMID 38598786)
- [Furaldehyde co-treated with the compound] results in decreased expression of HADH protein (PMID 38598786)
- [the compound co-treated with Furaldehyde] results in decreased expression of and affects the localization of HADHA protein (PMID 38598786)
- [Sodium Chloride co-treated with the compound] results in decreased expression of and affects the localization of HADHA protein (PMID 38598786)
- [Sodium Chloride co-treated with the compound] results in increased expression of HADHA protein (PMID 38598786)
- [Furaldehyde co-treated with the compound] results in increased expression of HADHB protein (PMID 38598786)
- [Sodium Chloride co-treated with the compound] results in decreased expression of and affects the localization of HADHB protein (PMID 38598786)
- [Sodium Chloride co-treated with the compound] results in increased expression of HADHB protein (PMID 38598786)
- [Furaldehyde co-treated with the compound] results in decreased expression of HARS1 protein (PMID 38598786)
- [the compound co-treated with Furaldehyde] results in increased expression of and affects the localization of HARS1 protein (PMID 38598786)
- [Sodium Chloride co-treated with the compound] results in decreased expression of HARS1 protein (PMID 38598786)
- [Sodium Chloride co-treated with the compound] results in increased expression of and affects the localization of HARS1 protein (PMID 38598786)
- [Sodium Chloride co-treated with the compound] results in decreased expression of HDGF protein (PMID 38598786)
- [Sodium Chloride co-treated with the compound] results in increased expression of and affects the localization of HDGF protein (PMID 38598786)
- [Furaldehyde co-treated with the compound] results in decreased expression of HDLBP protein (PMID 38598786)
- [Sodium Chloride co-treated with the compound] results in decreased expression of HEBP2 protein (PMID 38598786)
- [Sodium Chloride co-treated with the compound] results in decreased expression of and affects the localization of HECTD1 protein (PMID 38598786)
- [Sodium Chloride co-treated with the compound] results in increased expression of HECTD1 protein (PMID 38598786)
- [Sodium Chloride co-treated with the compound] results in increased expression of and affects the localization of HGS protein (PMID 38598786)
- [the compound co-treated with Furaldehyde] results in increased expression of and affects the localization of HINT1 protein (PMID 38598786)
- [Sodium Chloride co-treated with the compound] results in increased expression of and affects the localization of HINT1 protein (PMID 38598786)
- [Sodium Chloride co-treated with the compound] results in decreased expression of and affects the localization of HIP1R protein (PMID 38598786)
- [Sodium Chloride co-treated with the compound] results in decreased expression of HIP1R protein (PMID 38598786)
- [Furaldehyde co-treated with the compound] results in decreased expression of HK1 protein (PMID 38598786)
- [the compound co-treated with Furaldehyde] results in increased expression of and affects the localization of HK1 protein (PMID 38598786)
- [Sodium Chloride co-treated with the compound] results in increased expression of and affects the localization of HLA-H protein (PMID 38598786)
- [Sodium Chloride co-treated with the compound] results in decreased expression of HMGA1 protein (PMID 38598786)
- [Sodium Chloride co-treated with the compound] results in increased expression of and affects the localization of HMGA1 protein (PMID 38598786)
- [Furaldehyde co-treated with the compound] results in increased expression of HMGA2 protein (PMID 38598786)
- [Sodium Chloride co-treated with the compound] results in increased expression of and affects the localization of HMGA2 protein (PMID 38598786)
- [the compound co-treated with Furaldehyde] results in increased expression of and affects the localization of HMGB1 protein (PMID 38598786)
- [Sodium Chloride co-treated with the compound] results in decreased expression of HMGB1 protein (PMID 38598786)
- [Sodium Chloride co-treated with the compound] results in increased expression of and affects the localization of HMGB1 protein (PMID 38598786)
- [Sodium Chloride co-treated with the compound] results in increased expression of and affects the localization of HNRNPA0 protein (PMID 38598786)
- [Sodium Chloride co-treated with the compound] results in decreased expression of HNRNPA1L2 protein (PMID 38598786)
- [Sodium Chloride co-treated with the compound] results in increased expression of and affects the localization of HNRNPA1L2 protein (PMID 38598786)
- [the compound co-treated with Furaldehyde] results in increased expression of and affects the localization of HNRNPA2B1 protein (PMID 38598786)
- [Sodium Chloride co-treated with the compound] results in decreased expression of HNRNPA2B1 protein (PMID 38598786)
- [Sodium Chloride co-treated with the compound] results in increased expression of and affects the localization of HNRNPA2B1 protein (PMID 38598786)
- [Sodium Chloride co-treated with the compound] results in decreased expression of HNRNPA3 protein (PMID 38598786)
- [Sodium Chloride co-treated with the compound] results in increased expression of and affects the localization of HNRNPA3 protein (PMID 38598786)
- [the compound co-treated with Furaldehyde] results in increased expression of and affects the localization of HNRNPC protein (PMID 38598786)
- [Sodium Chloride co-treated with the compound] results in decreased expression of HNRNPC protein (PMID 38598786)
- [Sodium Chloride co-treated with the compound] results in increased expression of and affects the localization of HNRNPC protein (PMID 38598786)
- [Sodium Chloride co-treated with the compound] results in decreased expression of and affects the localization of HNRNPH2 protein (PMID 38598786)
- [Sodium Chloride co-treated with the compound] results in increased expression of and affects the localization of HNRNPH3 protein (PMID 38598786)
- [Sodium Chloride co-treated with the compound] results in decreased expression of HNRNPK protein (PMID 38598786)
- [Sodium Chloride co-treated with the compound] results in increased expression of and affects the localization of HNRNPK protein (PMID 38598786)
- [the compound co-treated with Furaldehyde] results in increased expression of and affects the localization of HNRNPL protein (PMID 38598786)
- [the compound co-treated with Furaldehyde] results in increased expression of and affects the localization of HNRNPM protein (PMID 38598786)
- [Sodium Chloride co-treated with the compound] results in decreased expression of and affects the localization of HNRNPM protein (PMID 38598786)
- [the compound co-treated with Furaldehyde] results in increased expression of and affects the localization of HNRNPR protein (PMID 38598786)
- [Sodium Chloride co-treated with the compound] results in decreased expression of HNRNPR protein (PMID 38598786)
- [Sodium Chloride co-treated with the compound] results in increased expression of and affects the localization of HNRNPR protein (PMID 38598786)
- [the compound co-treated with Furaldehyde] results in increased expression of and affects the localization of HNRNPU protein (PMID 38598786)
- [Sodium Chloride co-treated with the compound] results in increased expression of and affects the localization of HNRNPU protein (PMID 38598786)
- [Sodium Chloride co-treated with the compound] results in increased expression of and affects the localization of HNRNPUL1 protein (PMID 38598786)
- [Sodium Chloride co-treated with the compound] results in increased expression of and affects the localization of HNRNPUL2 protein (PMID 38598786)
- [Furaldehyde co-treated with the compound] results in decreased expression of HP1BP3 protein (PMID 38598786)
- [the compound co-treated with Furaldehyde] results in increased expression of and affects the localization of HSD17B10 protein (PMID 38598786)
- [Sodium Chloride co-treated with the compound] results in increased expression of HSD17B10 protein (PMID 38598786)
- [Furaldehyde co-treated with the compound] results in decreased expression of HSD17B12 protein (PMID 38598786)
- [the compound co-treated with Furaldehyde] results in increased expression of and affects the localization of HSP90AA1 protein (PMID 38598786)
- [Sodium Chloride co-treated with the compound] results in decreased expression of and affects the localization of HSP90AA1 protein (PMID 38598786)
- [the compound co-treated with Furaldehyde] results in decreased expression of and affects the localization of HSP90AB4P protein (PMID 38598786)

Compound: pyrogallol 1,3-dimethyl ether (MeSH C010120)
